MNXR161523: Phospholipid: diacylglycerol acyltransferase (18:2(9Z,12Z)/20:5(5Z,8Z,11Z,14Z,17Z)/20:4(5Z,8Z,11Z,14Z))

Reaction: 1,2-Diacyl-sn-glycerol(18:2(9Z,12Z)/20:5(5Z,8Z,11Z,14Z,17Z)) + Phosphatidylcholine(22:6(4Z,7Z,10Z,13Z,16Z,19Z)/20:4(5Z,8Z,11Z,14Z)) = 1-22:6(4Z,7Z,10Z,13Z,16Z,19Z)-2-lysophosphatidylcholine + Triacylglycerol (18:2(9Z,12Z)/20:5(5Z,8Z,11Z,14Z,17Z)/20:4(5Z,8Z,11Z,14Z))
Not balanced or not checked.

The same reaction in each source database:
- BiGG PLDAGAT_LNA_EPA_ARA_PC_8_c (Phospholipid: diacylglycerol acyltransferase (18:2(9Z,12Z)/20:5(5Z,8Z,11Z,14Z,17Z)/20:4(5Z,8Z,11Z,14Z))): 1-22:6(4Z,7Z,10Z,13Z,16Z,19Z)-2-lysophosphatidylcholine + Triacylglycerol (18:2(9Z,12Z)/20:5(5Z,8Z,11Z,14Z,17Z)/20:4(5Z,8Z,11Z,14Z)) = Phosphatidylcholine(22:6(4Z,7Z,10Z,13Z,16Z,19Z)/20:4(5Z,8Z,11Z,14Z)) + 1,2-Diacyl-sn-glycerol(18:2(9Z,12Z)/20:5(5Z,8Z,11Z,14Z,17Z))
